RCHY1: pathway-derived functional interactions
Reactome functional interaction network. Organism: Homo sapiens.

- RCHY1 acts on [activation] TP73.
- RCHY1 inhibits (-) [inhibition, same complex, shared input] POLH.
- RCHY1 inhibits (-) [inhibition] PCNA, RFC1, RFC2, RFC3, RFC4, RFC5, RPA1, RPA2, RPA3.
- RCHY1 is functionally linked, without direction, to [catalysis, inhibition, shared input] RPS27A, UBA52, UBB, UBC.